Inositol phosphate metabolism in Pseudomonas aeruginosa UCBPP-PA14
Subsystem of Pseudomonas aeruginosa PA14 (BioModels MODEL2205090001), a genome-scale metabolic model of Pseudomonas aeruginosa UCBPP-PA14. It holds 4 reactions and 4 genes.
The model assigns no subsystems; reactions are grouped by the KEGG pathway of their KEGG reaction, so a group may be only a fragment of its pathway.

- H2O + 1D-myo-Inositol 1-phosphate → Myo-Inositol + Phosphate in the cytosol. Myo-inositol 1-phosphatase (EC 3.1.3.25), encoded by PA14_14680.
- Myo-Inositol + NAD+ → H+ + NADH + 2-Inosose in the cytosol. Inositol 2-dehydrogenase (EC 1.1.1.18), encoded by PA14_02930.
- Dihydroxyacetone phosphate ⇌ Glyceraldehyde 3-phosphate in the cytosol. Triose-phosphate isomerase (EC 5.3.1.1), encoded by PA14_62830.
- CoA + Malonate semialdehyde + NAD+ → Acetyl-CoA + CO2 + NADH in the cytosol. Methylmalonate-semialdehyde dehydrogenase (malonic semialdehyde) (EC 1.2.1.-, 1.2.1.18, 1.2.1.27), encoded by PA14_01600.

Genes: PA14_02930, PA14_14680, PA14_62830, PA14_01600